Reaction: alcohol:azurin oxidoreductase
KEGG reaction R09480

[Equation]
Primary alcohol + 2 Oxidized azurin <=> Aldehyde + 2 Reduced azurin + 2 H+

[Compounds]
Aldehyde (C00071, CHOR)
H+ (C00080, H)
Primary alcohol (C00226, CH3OR)
Oxidized azurin (C05357)
Reduced azurin (C05358)

[Substrate-product pairs]
Aldehyde / Primary alcohol (RC00050)

[Enzymes]
1.1.98.2 glucose-6-phosphate dehydrogenase (coenzyme-F420) (EC 1.1.9.1)

[Cross-references]
RHEA: 51151
